Causal activity model. Organism: Neonectria sp. DH2.

1. enoyl-[acyl-carrier-protein] reductase [NAD(P)H] activity, enabled by iliB [direct assay: PMID 31216742]
   part of: ilicicolin H biosynthetic process [PMID 31216742]
   directly positively regulates (+) step 2 (iliA polyketide synthase activity) [direct assay: 31216742]

2. polyketide synthase activity, enabled by iliA [direct assay: PMID 31216742]
   input: acetyl-CoA [PMID 31216742]; malonyl-CoA [PMID 31216742]; S-adenosyl-L-methionine [PMID 31216742]
   part of: ilicicolin H biosynthetic process [PMID 31216742]
   provides input for step 3 (iliA non-ribosomal peptide synthetase activity) [direct assay: PMID 31216742]

3. non-ribosomal peptide synthetase activity, enabled by iliA [direct assay: PMID 31216742]
   input: L-tyrosine [PMID 31216742]
   part of: ilicicolin H biosynthetic process [PMID 31216742]
   provides input for step 4 (iliA oxidoreductase activity) [direct assay: PMID 31216742]

4. oxidoreductase activity, enabled by iliA [direct assay: PMID 31216742]
   output: (2E,4E,8S,10E,12Z)-1-[(3E,5S)-5-[(4-hydroxyphenyl)methyl]-2,4-dioxopyrrolidin-3-ylidene]-4,8-dimethyltetradeca-2,4,10,12-tetraen-1-olate [PMID 31216742]
   part of: ilicicolin H biosynthetic process [PMID 31216742]

5. oxidoreductase activity, enabled by iliC [direct assay: PMID 31216742]
   (2E,4E,8S,10E,12Z)-1-[(3E,5S)-5-[(4-hydroxyphenyl)methyl]-2,4-dioxopyrrolidin-3-ylidene]-4,8-dimethyltetradeca-2,4,10,12-tetraen-1-olate => 3-[(2E,4E,8S,10E,12Z)-4,8-dimethyltetradeca-2,4,10,12-tetraenoyl]-4-hydroxy-5-(4-hydroxyphenyl)-1,2-dihydropyridin-2-one [PMID 31216742]
   part of: ilicicolin H biosynthetic process [PMID 31216742]

6. cyclase activity, enabled by iliD [direct assay: PMID 31216742]
   3-[(2E,4E,8S,10E,12Z)-4,8-dimethyltetradeca-2,4,10,12-tetraenoyl]-4-hydroxy-5-(4-hydroxyphenyl)-1,2-dihydropyridin-2-one => ilicicolin H [PMID 31216742]
   part of: ilicicolin H biosynthetic process [PMID 31216742]

Gene products: iliA, iliB, iliC, iliD

Model: Ilicicolin H (Neonectria sp. strain DH2)